PSMC3IP (PSMC3 interacting protein)
Signalling relations curated in SPIKE. Organism: Homo sapiens.

Upstream: ATM regulates (effect not stated) PSMC3IP by phosphorylation [Matsuoka 2007, PMID 17525332]